iSDY_1059: Valine, Leucine, and Isoleucine Metabolism
Organism: Shigella dysenteriae Sd197
16 reactions and 15 genes.

- (R)-2,3-Dihydroxy-3-methylbutanoate -> 3-Methyl-2-oxobutanoate + H2O in the cytosol. Dihydroxy-acid dehydratase (2,3-dihydroxy-3-methylbutanoate) (EC 4.2.1.9), encoded by ilvD [SDY_3977].
- 3-Methyl-2-oxobutanoate + Acetyl-CoA + H2O -> 3-Carboxy-3-hydroxy-4-methylpentanoate + CoA + H+ in the cytosol. 2-isopropylmalate synthase (EC 2.3.3.13), encoded by leuA [SDY_0101].
- 2-Isopropylmaleate + H2O <-> 3-Carboxy-3-hydroxy-4-methylpentanoate in the cytosol. 2-isopropylmalate hydratase (EC 4.2.1.33), encoded by leuD [SDY_0098] and leuC [SDY_0099].
- 2-Oxoglutarate + L-Valine <-> 3-Methyl-2-oxobutanoate + L-Glutamate in the cytosol. Valine transaminase (EC 2.6.1.42, 2.6.1.6), encoded by ilvE [SDY_3978].
- 3-Methyl-2-oxobutanoate + L-Alanine <-> Pyruvate + L-Valine in the cytosol. Valine-pyruvate aminotransferase (EC 2.6.1.66), encoded by avtA [SDY_3707].
- 2-Oxobutanoate + H+ + Pyruvate -> (S)-2-Aceto-2-hydroxybutanoate + CO2 in the cytosol. 2-aceto-2-hydroxybutanoate synthase (EC 2.2.1.6), encoded by (ilvN [SDY_4154] and ilvB [SDY_4155]) or (ilvI [SDY_0107] and ilvH [SDY_0108]).
- (S)-2-Aceto-2-hydroxybutanoate + H+ + NADPH <-> (R)-2,3-Dihydroxy-3-methylpentanoate + NADP+ in the cytosol. Ketol-acid reductoisomerase (2-Acetolactate) (EC 1.1.1.86), encoded by ilvC [SDY_3974].
- (R)-2,3-Dihydroxy-3-methylpentanoate -> (S)-3-Methyl-2-oxopentanoate + H2O in the cytosol. Dihydroxy-acid dehydratase (2,3-dihydroxy-3-methylpentanoate) (EC 4.2.1.9), encoded by ilvD [SDY_3977].
- 2-Oxoglutarate + L-Isoleucine <-> (S)-3-Methyl-2-oxopentanoate + L-Glutamate in the cytosol. Isoleucine transaminase (EC 2.6.1.42), encoded by ilvE [SDY_3978].
- 4-Methyl-2-oxopentanoate + L-Glutamate -> 2-Oxoglutarate + L-Leucine in the cytosol. Leucine transaminase (irreversible) (EC 2.6.1.42, 2.6.1.6, 2.6.1.67), encoded by ilvE [SDY_3978] or tyrB [SDY_4520].
- H+ + 2 Pyruvate -> (S)-2-Acetolactate + CO2 in the cytosol. Acetolactate synthase (EC 2.2.1.6), encoded by (ilvN [SDY_4154] and ilvB [SDY_4155]) or (ilvI [SDY_0107] and ilvH [SDY_0108]).
- (R)-2,3-Dihydroxy-3-methylbutanoate + NADP+ <-> (S)-2-Acetolactate + H+ + NADPH in the cytosol. Ketol-acid reductoisomerase (2,3-dihydroxy-3-methylbutanoate) (EC 1.1.1.86, 1.1.1.383), encoded by ilvC [SDY_3974].
- 3-Carboxy-2-hydroxy-4-methylpentanoate + NAD+ -> 3-Carboxy-4-methyl-2-oxopentanoate + H+ + NADH in the cytosol. 3-isopropylmalate dehydrogenase (EC 1.1.1.85), encoded by leuB [SDY_0100].
- 3-Carboxy-4-methyl-2-oxopentanoate + H+ -> 4-Methyl-2-oxopentanoate + CO2 in the cytosol. 2-Oxo-4-methyl-3-carboxypentanoate decarboxylation (EC 1.1.1.85), spontaneous (no gene).
- 3-Carboxy-2-hydroxy-4-methylpentanoate <-> 2-Isopropylmaleate + H2O in the cytosol. 3-isopropylmalate dehydratase (EC 4.2.1.33), encoded by leuD [SDY_0098] and leuC [SDY_0099].
- L-Threonine -> 2-Oxobutanoate + Ammonium in the cytosol. L-threonine deaminase (EC 4.3.1.19), encoded by tdcB [SDY_3309] or ilvA [SDY_3976].

Genes: ilvN, ilvB, ilvI, ilvH, ilvD, leuB, leuD, leuC, leuA, ilvC, ilvE, tyrB, tdcB, ilvA, avtA